Organism: Shigella boydii serotype 4 (strain Sb227)

Sub-pathway: sn-glycerol 3-phosphate from glycerol
Step 1 of 1: Glycerol kinase, gene glpK (SBO_3943), UniProt Q31U64, EC 2.7.1.30
  glycerol + ATP = sn-glycerol 3-phosphate + ADP + H(+) [RHEA:21644]
  Regulation: Activity of this regulatory enzyme is affected by several metabolites. Allosterically and non-competitively inhibited by fructose 1,6-bisphosphate (FBP) and unphosphorylated phosphocarrier protein EIIA-Glc (III-Glc), an integral component of the bacterial phosphotransferase (PTS) system.
  Evidence for the pathway: by sequence model

Sub-pathway: glycerone phosphate from sn-glycerol 3-phosphate (anaerobic route)
Step 1 of 1: Anaerobic glycerol-3-phosphate dehydrogenase subunit B, gene glpB (SBO_2052), UniProt Q31Z75, EC 1.1.5.3
  a quinone + sn-glycerol 3-phosphate = dihydroxyacetone phosphate + a quinol [RHEA:18977]
  Cofactors: FMN
  Evidence for the pathway: by sequence model

Pathway: glycerol degradation via glycerol kinase pathway (polyol metabolism) in Shigella boydii serotype 4 (strain Sb227).
